A compound

Properties:
- Sequence: Glu Thr Pro Asp Cys Phe Trp Lys Tyr Cys Val (Disulfide bridge: 5-10)
- Type: Peptide
- Organism: Homo sapiens

Classification:
- Bioactive peptides > Cardiovascular peptides > Urotensin

The compound described above: Urotensin II
KEGG compound C16016

Cross-references:
- CAS: 9047-55-6
- PubChem: 47205327
- NIKKAJI: J1.419.465G
